a 2-methyl-3-oxoacyl-CoA (cpd44190) in ModelSEED biochemistry

formula C26H37N7O18P3RS, charge -4; SMILES *CC(=O)C(C)C(=O)SCCNC(=O)CCNC(=O)[C@H](O)C(C)(C)COP(=O)([O-])OP(=O)([O-])OC[C@H]1O[C@@H](n2cnc3c(N)ncnc32)[C@H](O)[C@@H]1OP(=O)([O-])[O-]

MetaCyc 2-Methyl-3-oxoacyl-CoAs

Formed in:
- NAD + a (3S)-3-hydroxy-2-methylacyl-CoA <=> NADH + H+ + a 2-methyl-3-oxoacyl-CoA (rxn57037)
- Propionyl-CoA + Saturated-Fatty-Acyl-CoA <=> CoA + a 2-methyl-3-oxoacyl-CoA (rxn58776)